An enzyme

Reaction:
* 10-hydroxy-alpha-humulene + NAD+ = zerumbone + NADH + H+

Reactions in KEGG:
* 10-Hydroxy-alpha-humulene + NAD+ <=> Zerumbone + NADH + H+ (R09988)

Substrates:
* 10-hydroxy-alpha-humulene; NAD+

Products:
* zerumbone; NADH; H+

This enzyme is zerumbone synthase.
EC 1.1.1.326
Class: Oxidoreductases > Acting on the CH-OH group of donors > With NAD+ or NADP+ as acceptor
Systematic name: 10-hydroxy-alpha-humulene:NAD+ oxidoreductase
Also called: ZSD1

Comment:
* The enzyme was cloned from shampoo ginger, Zingiber zerumbet.

Orthologs:
* zerumbone synthase (ZSD1, K21837)

History:
* EC 1.1.1.326 created 2012

References:
* Okamoto S et al. A short-chain dehydrogenase involved in terpene metabolism from Zingiber zerumbet. FEBS J 278:2892-900 (2011) PMID:21668645
